Organism: Homo sapiens
Source: CORUM
Cell line: in vitro
Purification: electron microscopy
Reference: PMID 37039481

Subunits (5):
- CD69 (CD69 molecule): Early activation antigen CD69
- GNAI1 (G protein subunit alpha i1): Guanine nucleotide-binding protein G(i) subunit alpha-1
- GNB1 (G protein subunit beta 1): Guanine nucleotide-binding protein G(I)/G(S)/G(T) subunit beta-1
- GNG2 (G protein subunit gamma 2): Guanine nucleotide-binding protein G(I)/G(S)/G(O) subunit gamma-2
- S1PR1 (sphingosine-1-phosphate receptor 1): Sphingosine 1-phosphate receptor 1

Complex: CD69-GNAI1-GNB1-GNG2-S1PR1 complex
The activation of Sphingosine-1-phosphate receptor 1 (S1PR1) by S1P promotes lymphocyte egress from lymphoid organs, a process critical for immune surveillance and T cell effector activity. Cluster of Differentiation 69 (CD69) is an endogenous negative regulator of lymphocyte egress that interacts with S1PR1 in cis to facilitate internalization and degradation of the receptor. The structural findings along with functional analyses demonstrate that CD69 acts in cis as a protein agonist of S1PR1, thereby promoting Gi-dependent S1PR1 internalization, loss of S1P gradient sensing, and inhibition of lymphocyte egress (PMID: 37039481).
Synonyms: CD69-S1PR1-G protein heterotrimer complex
Functions: sphingosine-1-phosphate receptor signaling pathway; G protein-coupled receptor signaling pathway; receptor internalization
Disease: Multiple drugs that inhibit S1PR1 function are in use clinically for the treatment of autoimmune diseases (PMID: 37039481).
